A KEGG ortholog group

## Reactions catalysed
Starch + Orthophosphate <=> Amylose + D-Glucose 1-phosphate (R02111)

## Pathways
Starch and sucrose metabolism (map00500)
Metabolic pathways (map01100)

## Modules
Glycogen degradation, glycogen => glucose-6P (M00855)

## Functional classification
Enzymes > 3. Hydrolases > 3.2  Glycosylases > 3.2.1  Glycosidases, i.e. enzymes that hydrolyse O- and S-glycosyl compounds > 3.2.1.196  limit dextrin alpha-1,6-maltotetraose-hydrolase

The ortholog described above: glycogen debranching enzyme
KEGG ortholog K02438
Symbol: glgX
EC: 3.2.1.196

## Genes in model organisms
Escherichia coli K-12 MG1655: glgX

## Cross-references
COG: COG1523
GO: 0004133
CAZy: GH13 CBM48

## References
Chandra G et al. Unexpected and widespread connections between bacterial glycogen and trehalose metabolism. Microbiology 157:1565-72 (2011) doi:10.1099/mic.0.044263-0
Yang H et al. Coordinate genetic regulation of glycogen catabolism and biosynthesis in Escherichia coli via the CsrA gene product. J Bacteriol 178:1012-7 (1996) PMID:8576033
